TPX2: pathway-derived functional interactions
Reactome functional interaction network. Organism: Homo sapiens.

- TPX2 acts on [catalysis] TP53.
- TPX2 is acted on by [activation, same complex, shared input] PLK1.
- TPX2 is acted on by [activation] RAN.
- TPX2 is functionally linked, without direction, to [same complex, shared input] ACTR1A, AKAP9, ALMS1, AURKA, CCP110, CDK1, CDK5RAP2, CEP131, CEP135, CEP152, CEP164, CEP192, CEP250, CEP290, CEP41, CEP43, CEP57, CEP63, CEP70, CEP72, CEP76, CEP78, CETN2, CKAP5, CLASP1, CNTRL, CPAP, CSNK1D, CSNK1E, DCTN1, DCTN2, DCTN3, DYNC1H1, DYNC1I2, DYNLL1, HAUS1, HAUS2, HAUS3, HAUS4, HAUS5, HAUS6, HAUS7, HAUS8, HMMR, HSP90AA1, MAPRE1, NDE1, NEDD1, NEK2, NINL, ODF2, OFD1, PAFAH1B1, PCM1, PCNT, PLK4, PPP2R1A, PRKACA, PRKAR2B, SDCCAG8, SFI1, SSNA1, TUBA1A, TUBA4A, TUBB, TUBB4A, TUBB4B, TUBG1, YWHAE, YWHAG.